# (+)-delta-selinene synthase
KEGG ortholog K15806
Symbol: AG4
EC: 4.2.3.76

## Reactions catalysed
trans,trans-Farnesyl diphosphate <=> (+)-delta-Selinene + Diphosphate (R09616)

## Pathways
Sesquiterpenoid and triterpenoid biosynthesis (map00909)
